Organism: Homo sapiens

Regulation collected from pathway and interaction resources:
1. AHR (Aryl hydrocarbon receptor) induces transcription of [this gene product] [DoRothEA-A, ExTRI, GEREDB, HOCOMOCO, HTRI, HTRIdb, KEGG, Pavlidis2021, SIGNOR, TRRUST, DoRothEA confidence A; PMID 10051545, 12213569, 12376470, 12801909, 12859982, 14728982, 16115918, 17012224, 17511620, 17709388, 17785579, 18059014, 19126602, 19287966, 19376845, 19789301, 19805408, 21703235, 21742528, 22138065, 22187486, 23275542, 24299737, 9478971]
2. ARNT (Aryl hydrocarbon receptor nuclear translocator) induces transcription of [this gene product] [DoRothEA-A, ExTRI, GEREDB, HTRI, HTRIdb, SIGNOR, TRRUST, DoRothEA confidence A; PMID 10051545, 12376470, 12801909, 16115918, 19255421, 19287966, 19376845, 21742528, 24299737]
3. ESR1 (Estrogen receptor) induces transcription of [this gene product] [DoRothEA-A, ExTRI, HOCOMOCO, HTRIdb, JASPAR, RegNetwork, TRED, TRRUST, DoRothEA confidence A; PMID 15126349, 16010691, 17511620, 18414489, 22761658]
4. SP1 (Transcription factor Sp1) induces transcription of [this gene product] [DoRothEA-A, ENCODE-distal, ExTRI, HTRI, HTRIdb, SIGNOR, TRRUST, DoRothEA confidence A; PMID 12801909, 23376040]
5. BRCA1 (Breast cancer type 1 susceptibility protein) induces transcription of [this gene product] [HTRI, HTRIdb, TRRUST; PMID 16567799]
6. CREB1 (Cyclic AMP-responsive element-binding protein 1) induces transcription of [this gene product] [ExTRI, GEREDB, NTNU.Curated; PMID 16567417]
7. EP300 (Histone acetyltransferase p300) induces transcription of [this gene product] [ENCODE-distal, TRRUST; PMID 20631054]
8. ESR2 (Estrogen receptor beta) induces transcription of [this gene product] [ExTRI, GEREDB, HOCOMOCO, NTNU.Curated, ReMap, DoRothEA confidence C; PMID 19470599]
9. KAT2B (Histone acetyltransferase KAT2B) induces transcription of [this gene product] [TRRUST; PMID 20631054]
10. Transcription factors without a cited paper, each induces transcription of [this gene product]: AHR+ARNT [KEGG-MEDICUS]
11. hsa-miR-27b targets the mRNA of [this gene product] [miRTarBase, miRecords, ncRDeathDB; PMID 16982751, 24614526, 37371125, 25698578]
12. hsa-miR-27b* targets the mRNA of [this gene product] [ncRDeathDB; PMID 25698578]
13. Small molecules without a cited paper, each acts on [this gene product]: 2187, 3005573, 31703, 3385, 3902, 60198, 6279 [CancerDrugsDB]

Intercellular roles and location: intracellular, receptor, transmembrane

Target: CYP1B1
Identifier: Q16678
Protein name: Cytochrome P450 1B1